SRSF9 (serine/arginine-rich splicing factor 9)
Signalling relations curated in SPIKE. Organism: Homo sapiens.

Member of: Spliceosomal E Complex (complex); Ligated exon containing complex (complex); 3' end cleaved, ligated exon containing complex (complex); Spliceosomal active C complex with lariat containi (complex)
Interacts with: HABP4 (Y2H) [PMID 19523114]; SF3A2 [PMID 17332742]